Candidate Homo sapiens genes, from OCR of the figure and alias matching: CRH, GHRH, VIP, SST, C2

Caption: Pituitary cells express GPCRs that engage the cAMP signaling pathway. Top left, A small number of neurohormones act through GPCRs coupled to Gs heterotrimeric proteins, and their α-subunit binds to AC, leading to stimulation of cAMP production. cAMP acts as an intracellular messenger by directly activating HCN and CNG channels, and indirectly through PKA. Binding of cAMP to PKA leads to dissociation of the catalytic (C) from regulatory (R) subunits. The messenger function of cAMP is terminated by PDEs and by efflux of cAMP mediated by cyclic nucleotide pumps (not shown). Top right, Coupling of several GPCRs to Gi/o and/or Gz provide an effective mechanism for inhibition of adenylyl cyclase activity by their α-subunits. In addition to inhibition of the cAMP signaling pathway, these receptors also modulate electrical activity through βγ dimers acting on Kir and Cav channels (not shown).
Paper: Ion Channels and Signaling in the Pituitary Gland. Stanko S. Stojilkovic, et al. Endocr Rev. 2010 Dec;31(6):845-915. PMC3365841, F11
Pathway figure: Pituitary cells express GPCRs that engage the cAMP signaling pathway
